EC 3.6.1.17: bis(5'-nucleosyl)-tetraphosphatase (asymmetrical) (BRENDA) (part 1 of 3)
Reaction: P1,P4-bis(5'-guanosyl) tetraphosphate + H2O = GTP + GMP
Class: Hydrolases > Acting on acid anhydrides > In phosphorus-containing anhydrides
Synonyms: (asymmetrical) diadenosine 5',5'-P1,P4-tetraphosphate hydrolase, (asymmetrical) dinucleoside tetraphosphatase, Ap4A hydrolase, Ap4A-hydrolase, AP4AASE, Apf, asym-di-GDPase, asymmetric Ap4A hydrolase, asymmetric diadenosine tetraphosphate hydrolase, asymmetrical Ap4A hydrolase, asymmetrical bis-(5'-nucleosidyl)-tetraphosphatase, asymmetrical diadenosine tetraphosphate hydrolase, AtNUDX25 protein, ATP-producing Ap4A hydrolase, bis(5'-adenosyl)-tetraphosphatase, bis(5'-guanosyl)-tetraphosphatase, bis(5'-nucleosyl)-tetraphosphatase (asymmetrical), bis(5-guanosyl)tetraphosphatase, CT771, Diadenosine 5',5'''-P1,P4-tetraphosphate asymmetrical hydrolase, diadenosine 5',5'''-P1,P4-tetraphosphate pyrophosphohydrolase, diadenosine 5',5'-P1P4 tetraphosphate hydrolase, diadenosine 5,5-P1,P4-tetraphosphate hydrolase, diadenosine P1,P4-tetraphosphatase, Diadenosine tetraphosphatase, diadenosine tetraphosphate pyrophosphohydrolase, diguanosine tetraphosphatase, diguanosinetetraphosphatase (asymmetrical), diguanosinetetraphosphate guanosylhydrolase, dinucleoside tetraphosphatase, dinucleosidetetraphosphatase (asymmetrical), DIPP1, ENPP4, More, MXAN_1509, NDX-4, nudH, Nudix hydrolase, NUDT2 {gene name}, PFE1035c, PrpA
KEGG pathways: Purine metabolism; Pyrimidine metabolism

Protein in Homo sapiens: studied in [Pinto 1991, Lazewska 1993, Guranowski 2000, Guranowski 2003, Minelli 2002, Guranowski 2009]; NUDT2 (P50583) [Swarbrick 2005, Vasilenko 2010, Ge 2013]; NUDT3 (O95989) [Wu 2014]; ENPP4 (Q9Y6X5) [Albright 2012]
Natural substrates and products in Homo sapiens: P1,P4-bis(5'-adenosyl) tetraphosphate + H2O -> ATP + AMP [Pinto 1991, Lazewska 1993, Vasilenko 2010]; P1,P4-bis(5'-guanosyl)tetraphosphate + H2O -> GTP + GMP [Lazewska 1993]; diadenosine 5',5'-P1,P4-tetraphosphate + H2O -> ATP + AMP [Guranowski 2009]
Substrates and products in Homo sapiens: di-2,6-diaminopurine beta-D-ribofuranoside tetraphosphate + H2O -> ? [Lazewska 1993]; P1,P5-bis(5'-adenosyl) pentaphosphate + H2O -> ADP + ATP [Lazewska 1993]; 2'-deoxyadenosine adenosine tetraphosphate + H2O -> ATP + 2'-dAMP + 2'-dATP + AMP (product: 80% dAMP, 20% AMP) [Guranowski 2000]; P1,P4-bis(5'-(2'-deoxy)adenosyl) tetraphosphate + H2O -> ? [Guranowski 2000]; diadenosine 5',5''-P1,P4-tetraphosphate + H2O -> ATP + AMP [Guranowski 2003, Minelli 2002]; Ap4A + H2O -> ? [Minelli 2002]; Ap5A + H2O -> ? [Minelli 2002]; Ap6A + H2O -> Ap5 + AMP [Minelli 2002]; diadenosine 5',5''-P1,P5-pentaphosphate + H2O -> adenosine 5'-tetraphosphate + AMP [Minelli 2002]; A-5'-p-alpha,beta,alpha',beta'-bis(oxymethylene)p-5'-A + H2O -> 2 alpha,beta-oxymethylene-ADP (diadenosine polyphosphate analog) [Guranowski 2009]; betabeta'-methyleneoxy-Ap4A + H2O -> AMP + beta,gamma-methyleneoxy-ATP (diadenosine polyphosphate analog) [Guranowski 2009]; enzyme is a diphosphoinositol polyphosphate phosphohydrolase, EC 3.6.1.52 [Wu 2014]; P1,P5-bis(5'-adenosyl)pentaphosphate + H2O -> AMP + adenosine 5'-tetraphosphate [Wu 2014]; P1,P3-bis(5'-adenosyl)triphosphate + H2O -> AMP + ADP [Albright 2012]; P1,P4-bis(5'-adenosyl)tetraphosphate + H2O -> AMP + ATP [Albright 2012]
Metals and ions in Homo sapiens: Mg2+ (required, optimum concentration 3-10 mM) [Pinto 1991]; Co2+ (60% of activity) [Lazewska 1993]; Mg2+ (maximum activity at 3 mM) [Lazewska 1993]; Mn2+ (40% of activity) [Lazewska 1993]; Zn2+ (50% of activity) [Lazewska 1993]; Ca2+ (activated by physiological concentration, maximal activity at 2 mM) [Minelli 2002]; Mg2+ (activated by physiological concentration, maximal activity at 2 mM) [Minelli 2002]; Mn2+ (activated by physiological concentration, maximal activity at 0.1 mM) [Minelli 2002]; Mg2+ (5 mM MgCl2 included in assay medium) [Guranowski 2009]
Inhibitors (-) in Homo sapiens: adenosine 5'-tetraphosphate (competitive; Ki in nanomolar range) [Pinto 1991]; fluoride [Pinto 1991]; Zn2+ [Pinto 1991]; adenosine 5'-tetraphosphate (Ki: 0.006 mM) [Lazewska 1993]; Ca2+ (Ki: 0.3 mM) [Lazewska 1993]; diadenosine triphosphate (competitive, also phosphonate analogues of the substance) [Lazewska 1993]; fluoride (Ki: 0.02 mM) [Lazewska 1993]; guanosine 5'-tetraphosphate (Ki: 0.01 mM) [Lazewska 1993]; 1,2,3,4-tetra(adenosine-5'-O-phospho)erythritol [Guranowski 2003]; 1,2,3,4-tetra(adenosine-5'-O-phosphorothio)erythritol [Guranowski 2003]; 1,2,3-tri(adenosine-5'-O-phosphorothio)glycerol [Guranowski 2003]; 1,3-di(adenosine-5'-O-phospho)-2-phospho-glycerol [Guranowski 2003]; 1,3-di(adenosine-5'-O-phospho)-2-phosphorothio-glycerol [Guranowski 2003]; 1,3-di(adenosine-5'-O-phospho)glycerol [Guranowski 2003]; 1,4-di(adenosine-5'-O-phospho)erythritol [Guranowski 2003]; 1,4-di(adenosine-5'-O-phosphorothio)erythritol [Guranowski 2003]; di(adenosine-5'-O-phosphorothio)-di(adenosine-5'-phospho)pentaerythritol [Guranowski 2003]; Ap5 [Minelli 2002]; diadenosine 5',5'''-P1,P4-tetraphosphate [Minelli 2002]; A-5'-p-alpha,beta,alpha',beta'-bis(oxymethylene)p-5'-A (competitive inhibitor) [Guranowski 2009]; A-5'-p-beta,beta'-methyleneoxy-p-5'-A (competitive inhibitor) [Guranowski 2009]; inositol 1-[(phosphorylmethyl)phosphonic acid]-2,3,4,5,6-pentaphosphate (competitive) [Wu 2014]; inositol 1-[(phosphorylmethyl)phosphonic acid]-2,3,5,6-tetraphosphate (competitive) [Wu 2014]; inositol 4-butyl-1-[(phosphorylmethyl)phosphonic acid]-2,3,5,6-tetraphosphate (competitive) [Wu 2014]
Ki in Homo sapiens: 0.01 mM for guanosine 5'-tetraphosphate [Lazewska 1993]; 0.02 mM for fluoride [Lazewska 1993]; 0.3 mM for Ca2+ [Lazewska 1993]; 0.0015 mM for 1,4-di(adenosine-5'-O-phosphorothio)erythritol (pH 7.6, 30°C) [Guranowski 2003]; 0.0037 mM for di(adenosine-5'-O-phosphorothio)-di(adenosine-5'-phospho)pentaerythritol (pH 7.6, 30°C) [Guranowski 2003]; 0.018 mM for 1,2,3,4-tetra(adenosine-5'-O-phosphorothio)erythritol (pH 7.6, 30°C) [Guranowski 2003]; 0.031 mM for 1,2,3,4-tetra(adenosine-5'-O-phospho)erythritol (pH 7.6, 30°C) [Guranowski 2003]; 0.032 mM for 1,3-di(adenosine-5'-O-phospho)-2-phosphorothio-glycerol (pH 7.6, 30°C) [Guranowski 2003]; 0.037 mM for 1,2,3-tri(adenosine-5'-O-phosphorothio)glycerol (pH 7.6, 30°C) [Guranowski 2003]; 0.066 mM for 1,3-di(adenosine-5'-O-phospho)-2-phospho-glycerol (pH 7.6, 30°C) [Guranowski 2003]; 0.109 mM for 1,3-di(adenosine-5'-O-phospho)glycerol (pH 7.6, 30°C) [Guranowski 2003]; 0.142 mM for 1,4-di(adenosine-5'-O-phospho)erythritol (pH 7.6, 30°C) [Guranowski 2003]; 0.0021 mM for A-5'-p-beta,beta'-methyleneoxy-p-5'-A [Guranowski 2009]; 0.0025 mM for A-5'-p-alpha,beta,alpha',beta'-bis(oxymethylene)p-5'-A [Guranowski 2009]; 0.000023 mM for inositol 4-butyl-1-[(phosphorylmethyl)phosphonic acid]-2,3,5,6-tetraphosphate (pH not specified in the publication, temperature not specified in the publication) [Wu 2014]; 0.00011 mM for inositol 1-[(phosphorylmethyl)phosphonic acid]-2,3,4,5,6-pentaphosphate (pH not specified in the publication, temperature not specified in the publication) [Wu 2014]; 0.00027 mM for inositol 1-[(phosphorylmethyl)phosphonic acid]-2,3,5,6-tetraphosphate (pH not specified in the publication, temperature not specified in the publication) [Wu 2014]
KM in Homo sapiens: 0.0007 mM for P1,P4-bis(5'-adenosyl) tetraphosphate [Pinto 1991]; 0.01 mM for P1,P4-bis(5'-adenosyl) tetraphosphate (in presence of Mg2+) [Lazewska 1993]; 0.04 mM for P1,P4-bis(5'-adenosyl) tetraphosphate (in presence of Zn2+) [Lazewska 1993]; 0.038 mM for Ap4A (pH 7.4, 37°C) [Minelli 2002]; 0.04 mM for Ap6A (pH 7.4, 37°C) [Minelli 2002]; 0.098 mM for Ap5A (pH 7.4, 37°C) [Minelli 2002]; 0.002 mM for diadenosine 5',5'-P1,P4-tetraphosphate [Guranowski 2009]
Specific activity in Homo sapiens: 0.0001 µmol/min/mg (crude extract) [Pinto 1991]; 18.5 µmol/min/mg (purified enzyme) [Pinto 1991]; 0.00022 µmol/min/mg (crude extract) [Lazewska 1993]; 52 µmol/min/mg (purified enzyme) [Lazewska 1993]
Function in Homo sapiens: physiological function (Ap4A-hydrolase is involved in regulation of cell proliferation, DNA replication, RNA processing, apoptosis and DNA repair. SARS coronavirus protein 7a interacts with human Ap4A-hydrolase in the cytoplasm) [Vasilenko 2010]; physiological function (the primary and secondary waves of platelet aggregation and dense granule release are strongly induced by nanomolar ENPP4 in the presence of Ap3A, while Ap3A alone initiates a primary wave of aggregation followed by rapid disaggregation. ENPP4 mediates platelet aggregation via release of ADP from Ap3A and activation of ADP receptors) [Albright 2012]
Localisation in Homo sapiens: membrane [Minelli 2002]; cytoplasm [Vasilenko 2010]
Source tissue in Homo sapiens: blood [Pinto 1991]; spermatozoa do not possess this hydrolytic activity, but they can aquire it after fusion with prostasomes [Minelli 2002]; prostasome (bound to prostasome-membranes through a GPI-anchor) [Minelli 2002]; lung [Vasilenko 2010]; vascular endothelium (present on surface of vascular endothelium) [Albright 2012]
Variants in Homo sapiens: E58A (crystallization data) [Ge 2013]; T70A (active site mutant, has no effect on platelet aggregation and secretion) [Albright 2012]
Molecular weight in Homo sapiens: 18000 Da (SDS-PAGE, immunoblot) [Pinto 1991]; 19200 Da (SDS-PAGE, gel filtration) [Lazewska 1993]
pH optimum in Homo sapiens: 7.3 [Lazewska 1993]; 7-8 (degradation of Ap4A) [Minelli 2002]; 7.6 (assay at) [Guranowski 2009]
pH range in Homo sapiens: 6.5-8.5 (half maximum activity) [Lazewska 1993]; 6.1-8.6 (pH 6.1: about 75% of maximal activity, pH 8.6: about 10% of maximal activity, degradation of Ap4A) [Minelli 2002]
Temperature optimum in Homo sapiens: 30 °C (assay at) [Guranowski 2009]
Crystal structure in Homo sapiens: structure determined by NMR spectroscopy [Swarbrick 2005]; structure of wild-type and E58A mutant human Ap4A hydrolase, to 2.7 and 2.1 A resolution, respectively. Similar to the canonical Nudix fold, human Ap4A hydrolase shows the common alphabetaalpha-sandwich architecture. Two sulfate ions and one diphosphate coordinated with some conserved residues are observed in the active cleft [Ge 2013]
Cloning in Homo sapiens: fused to glutathione S-transferase and expressed in E. coli [Swarbrick 2005]; expression in insect cells [Albright 2012]
Names used in Homo sapiens: (asymmetrical) dinucleoside tetraphosphatase [Guranowski 2003]; Ap4A hydrolase [Guranowski 2003]; asymmetrical Ap4A hydrolase [Guranowski 2009]; bis(5'-nucleosyl)-tetraphosphatase (asymmetrical) [Guranowski 2009]; Ap4A-hydrolase [Vasilenko 2010]; asymmetrical diadenosine tetraphosphate hydrolase [Vasilenko 2010]; DIPP1 [Wu 2014]; NUDT2 [Ge 2013]; ENPP4 [Albright 2012]

Protein in Caenorhabditis elegans: studied in [Abdelghany 2001, Abdelghany 2003]; ndx-4 (Q9U2M7) [Arczewska 2011]
Substrates and products in Caenorhabditis elegans: Ap4A + H2O -> ? [Abdelghany 2001, Abdelghany 2003]; Ap6A + H2O -> ATP + ATP (7% of the activity with Ap4A) [Abdelghany 2001]; diadenosine 5',5''-P1,P4-tetraphosphate + H2O -> ATP + AMP [Abdelghany 2001, Abdelghany 2003]; diadenosine 5',5''-P1,P5-pentaphosphate + H2O -> ATP + ADP (19% of the activity with Ap4A) [Abdelghany 2001]; no activity with Ap3A [Abdelghany 2001]; p4A + H2O -> ATP + phosphate (14% of the activity with Ap4A) [Abdelghany 2001]; p5A + H2O -> ATP + diphosphate (29% of the activity with Ap4A) [Abdelghany 2001]; 2-oxo-dATP + H2O -> ? (less efficient hydrolysis compared to 8-oxo-dGTP) [Arczewska 2011]; 8-oxo-dGTP + H2O -> 8-oxo-dGMP + diphosphate (the enzyme does not show a strong preference for 8-oxo-dGTP and is able to hydrolyze unmodified dATP and dGTP with comparable efficiency) [Arczewska 2011]; dATP + H2O -> ? [Arczewska 2011]; dGTP + H2O -> ? [Arczewska 2011]; diadenosine 5',5''''-P1,P4-tetraphosphate + H2O -> AMP + ATP [Arczewska 2011]
Metals and ions in Caenorhabditis elegans: Co2+ (divalent cation required, 20% of maximal activity in presence of 1 mM Co2+) [Abdelghany 2001]; Mg2+ (divalent cation required, maximal activity in presence of 3-5 mM Mg2+) [Abdelghany 2001]; Mn2+ (divalent cation required, 20% of maximal activity in presence of 0.1 mM Mn2+) [Abdelghany 2001]; Zn2+ (divalent cation required, 20% of maximal activity in presence of 0.05 mM Mn2+) [Abdelghany 2001]
Inhibitors (-) in Caenorhabditis elegans: adenosine 5'-tetraphosphate (competitive) [Abdelghany 2001]; F- (non-competitive) [Abdelghany 2001]
Ki in Caenorhabditis elegans: 0.00001 mM for adenosine 5'-tetraphosphate (pH 7.8, 25°C) [Abdelghany 2001]; 0.025 mM for F- (pH 7.8, 25°C) [Abdelghany 2001]
KM in Caenorhabditis elegans: 0.007 mM for Ap4A (pH 7.8, 25°C) [Abdelghany 2001]; 0.0041 mM for Ap4A (mutant enzyme H38K) [Abdelghany 2003]; 0.0053 mM for Ap4A (mutant enzyme E52Q) [Abdelghany 2003]; 0.0058 mM for Ap4A (mutant enzyme E103Q) [Abdelghany 2003]; 0.0058 mM for Ap4A (mutant enzyme H38G) [Abdelghany 2003]; 0.0079 mM for Ap4A (mutant enzyme E56Q) [Abdelghany 2003]; 0.0088 mM for Ap4A (wild-type enzyme) [Abdelghany 2003]; 0.011 mM for Ap4A (mutant enzyme Y27A) [Abdelghany 2003]; 0.013 mM for Ap4A (mutant enzyme K36M) [Abdelghany 2003]; 0.015 mM for Ap4A (mutant enzyme K79M) [Abdelghany 2003]; 0.016 mM for Ap4A (mutant enzyme Y27D) [Abdelghany 2003]; 0.02 mM for Ap4A (mutant enzyme K81M) [Abdelghany 2003]; 0.033 mM for Ap4A (mutant enzyme Y76A/Y121A) [Abdelghany 2003]; 0.059 mM for Ap4A (mutant enzyme Y76A) [Abdelghany 2003]; 0.073 mM for Ap4A (mutant enzyme H31A) [Abdelghany 2003]; 0.075 mM for Ap4A (mutant enzyme Y121A) [Abdelghany 2003]; 0.11 mM for Ap4A (mutant enzyme H31V) [Abdelghany 2003]; 0.14 mM for Ap4A (mutant enzyme K83M) [Abdelghany 2003]; 0.007 mM for diadenosine 5',5''''-P1,P4-tetraphosphate (in 50 mM Tris-HCl (pH 8.0), 5 mM MgCl2, 20 mM NaCl, 1 mM dithiothreitol, 0.2 mg/ml bovine serum albumin, at 37°C) [Arczewska 2011]; 0.0986 mM for 8-oxo-dGTP (in 50 mM Tris-HCl (pH 8.0), 5 mM MgCl2, 20 mM NaCl, 1 mM dithiothreitol, 0.2 mg/ml bovine serum albumin, at 37°C) [Arczewska 2011]; 0.1143 mM for dATP (in 50 mM Tris-HCl (pH 8.0), 5 mM MgCl2, 20 mM NaCl, 1 mM dithiothreitol, 0.2 mg/ml bovine serum albumin, at 37°C) [Arczewska 2011]; 0.182 mM for dGTP (in 50 mM Tris-HCl (pH 8.0), 5 mM MgCl2, 20 mM NaCl, 1 mM dithiothreitol, 0.2 mg/ml bovine serum albumin, at 37°C) [Arczewska 2011]; 0.3846 mM for 2-oxo-dATP (in 50 mM Tris-HCl (pH 8.0), 5 mM MgCl2, 20 mM NaCl, 1 mM dithiothreitol, 0.2 mg/ml bovine serum albumin, at 37°C) [Arczewska 2011]
kcat in Caenorhabditis elegans: 27 s-1 for Ap4A (pH 7.8, 25°C) [Abdelghany 2001]; 0.00024 s-1 for Ap4A (mutant enzyme E56Q) [Abdelghany 2003]; 0.0052 s-1 for Ap4A (mutant enzyme E52Q) [Abdelghany 2003]; 0.16 s-1 for Ap4A (mutant enzyme K79M) [Abdelghany 2003]; 0.6 s-1 for Ap4A (mutant enzyme K83M) [Abdelghany 2003]; 0.75 s-1 for Ap4A (mutant enzyme E103Q) [Abdelghany 2003]; 1.1 s-1 for Ap4A (mutant enzyme Y76A/Y121A) [Abdelghany 2003]; 2 s-1 for Ap4A (mutant enzyme Y76A) [Abdelghany 2003]; 2.1 s-1 for Ap4A (mutant enzyme K36M) [Abdelghany 2003]; 12 s-1 for Ap4A (mutant enzyme H31A) [Abdelghany 2003]; 14 s-1 for Ap4A (mutant enzyme H31V) [Abdelghany 2003]; 14 s-1 for Ap4A (mutant enzyme Y121A) [Abdelghany 2003]; 23 s-1 for Ap4A (wild-type enzyme) [Abdelghany 2003]; 26 s-1 for Ap4A (mutant enzyme Y27A) [Abdelghany 2003]; 29 s-1 for Ap4A (mutant enzyme Y27D) [Abdelghany 2003]; 30 s-1 for Ap4A (mutant enzyme K81M) [Abdelghany 2003]; 31 s-1 for Ap4A (mutant enzyme H38G) [Abdelghany 2003]; 31 s-1 for Ap4A (mutant enzyme H38K) [Abdelghany 2003]; 0.37 s-1 for dATP (in 50 mM Tris-HCl (pH 8.0), 5 mM MgCl2, 20 mM NaCl, 1 mM dithiothreitol, 0.2 mg/ml bovine serum albumin, at 37°C) [Arczewska 2011]; 0.51 s-1 for 2-oxo-dATP (in 5 0mM Tris-HCl (pH 8.0), 5 mM MgCl2, 20 mM NaCl, 1 mM dithiothreitol, 0.2 mg/ml bovine serum albumin, at 37°C) [Arczewska 2011]; 0.53 s-1 for dGTP (in 50 mM Tris-HCl (pH 8.0), 5 mM MgCl2, 20 mM NaCl, 1 mM dithiothreitol, 0.2 mg/ml bovine serum albumin, at 37°C) [Arczewska 2011]; 0.58 s-1 for 8-oxo-dGTP (in 50 mM Tris-HCl (pH 8.0), 5 mM MgCl2, 20 mM NaCl, 1 mM dithiothreitol, 0.2 mg/ml bovine serum albumin, at 37°C) [Arczewska 2011]; 27 s-1 for diadenosine 5',5''''-P1,P4-tetraphosphate (in 50 mM Tris-HCl (pH 8.0), 5 mM MgCl2, 20 mM NaCl, 1 mM dithiothreitol, 0.2 mg/ml bovine serum albumin, at 37°C) [Arczewska 2011]
kcat/KM in Caenorhabditis elegans: 1.3 mM-1 s-1 for 2-oxo-dATP (in 50 mM Tris-HCl (pH 8.0), 5 mM MgCl2, 20 mM NaCl, 1 mM dithiothreitol, 0.2 mg/ml bovine serum albumin, at 37°C) [Arczewska 2011]; 2.9 mM-1 s-1 for dGTP (in 50 mM Tris-HCl (pH 8.0), 5 mM MgCl2, 20 mM NaCl, 1 mM dithiothreitol, 0.2 mg/ml bovine serum albumin, at 37°C) [Arczewska 2011]; 3.3 mM-1 s-1 for dATP (in 50 mM Tris-HCl (pH 8.0), 5 mM MgCl2, 20 mM NaCl, 1 mM dithiothreitol, 0.2 mg/ml bovine serum albumin, at 37°C) [Arczewska 2011]; 5.9 mM-1 s-1 for 8-oxo-dGTP (in 50 mM Tris-HCl (pH 8.0), 5 mM MgCl2, 20 mM NaCl, 1 mM dithiothreitol, 0.2 mg/ml bovine serum albumin, at 37°C) [Arczewska 2011]; 3900 mM-1 s-1 for diadenosine 5',5''''-P1,P4-tetraphosphate (in 50 mM Tris-HCl (pH 8.0), 5 mM MgCl2, 20 mM NaCl, 1 mM dithiothreitol, 0.2 mg/ml bovine serum albumin, at 37°C) [Arczewska 2011]
Function in Caenorhabditis elegans: malfunction (loss of NDX-4 leads to upregulation of key stress responsive genes that likely compensate for the in vivo role of NDX-4 in protection against deleterious consequences of oxidative stress. NDX-4 deficiency protects nematodes from acute heat shock) [Arczewska 2011]; physiological function (the enzyme contributes to genomic stability in vivo in Caenorhabditis elegans) [Arczewska 2011]
Variants in Caenorhabditis elegans: E103Q (turnover-number for hydrolysis of Ap4A is 3.2% of that of the wild-type enzyme, KM-value is 66% of the wild-type value) [Abdelghany 2003]; E52Q (turnover-number for hydrolysis of Ap4A is 0.02% of that of the wild-type enzyme, KM-value is 60% of the wild-type value) [Abdelghany 2003]; E56Q (turnover-number for hydrolysis of Ap4A is 0.001% of that of the wild-type enzyme, KM-value is 90% of the wild-type value) [Abdelghany 2003]; H31A (turnover-number for hydrolysis of Ap4A is 52% of that of the wild-type enzyme, KM-value is 8.3fold higher than the KM-value of the wild-type enzyme) [Abdelghany 2003]; H31V (turnover-number for hydrolysis of Ap4A is 61% of that of the wild-type enzyme, KM-value is 12.5fold higher than the KM-value of the wild-type enzyme) [Abdelghany 2003]; H38G (turnover-number for hydrolysis of Ap4A is 135% of that of the wild-type enzyme, KM-value is 66% of the wild-type value) [Abdelghany 2003]; H38K (turnover-number for hydrolysis of Ap4A is 135% of that of the wild-type enzyme, KM-value is 47% of the wild-type value) [Abdelghany 2003]; K36M (turnover-number for hydrolysis of Ap4A is 9% of that of the wild-type enzyme, KM-value is 1.5fold higher than the KM-value of the wild-type enzyme) [Abdelghany 2003]; K79M (turnover-number for hydrolysis of Ap4A is 0.7% of that of the wild-type enzyme, KM-value is 1.7fold higher than the KM-value of the wild-type enzyme) [Abdelghany 2003]; K81M (turnover-number for hydrolysis of Ap4A is 130% of that of the wild-type enzyme, KM-value is 2.3fold higher than the KM-value of the wild-type enzyme) [Abdelghany 2003]; K83M (turnover-number for hydrolysis of Ap4A is 2.6% of that of the wild-type enzyme, KM-value is 15.9fold higher than the KM-value of the wild-type enzyme) [Abdelghany 2003]; Y121A (turnover-number for hydrolysis of Ap4A is 61% of that of the wild-type enzyme, KM-value is 8.5fold higher than the KM-value of the wild-type enzyme) [Abdelghany 2003]; Y27A (turnover-number for hydrolysis of Ap4A is 113% of that of the wild-type enzyme, KM-value is 1.25fold higher than the KM-value of the wild-type enzyme) [Abdelghany 2003]; Y27D (turnover-number for hydrolysis of Ap4A is 126% of that of the wild-type enzyme, KM-value is 1.8fold higher than the KM-value of the wild-type enzyme) [Abdelghany 2003]; Y76A (turnover-number for hydrolysis of Ap4A is 8.7% of that of the wild-type enzyme, KM-value is 6.7fold higher than the KM-value of the wild-type enzyme) [Abdelghany 2003]
Variants in Caenorhabditis elegans: Y76A/Y121A (turnover-number for hydrolysis of Ap4A is 4.8% of that of the wild-type enzyme, KM-value is 3.75fold higher than the KM-value of the wild-type enzyme) [Abdelghany 2003]
Molecular weight in Caenorhabditis elegans: 19000 Da (gel filtration) [Abdelghany 2001]
pH optimum in Caenorhabditis elegans: 7.3 (hydrolysis pf Ap4A) [Abdelghany 2001]
pH range in Caenorhabditis elegans: 6.5-8 (50% of maximal activity at pH 6.5 and at pH 8.0, hydrolysis of Ap4A) [Abdelghany 2001]
Crystal structure in Caenorhabditis elegans: sitting-drop vapour diffusion, crystals diffract to a minimum d-spacing of 2 A and belong to either space group C222 or C222(1) [Abdelghany 2001]
Cloning in Caenorhabditis elegans: expression in Escherichia coli [Abdelghany 2001]; expression in Escherichia coli, mutant enzymes Y27A, Y27D, H31A, H31V, W32G, K36M, H38G, H38K, E52Q, E56Q, Y76A, Y76/Y121A, K79M, K81M, K83M, E103Q, Y121A [Abdelghany 2003]; expressed in Escherichia coli BL21(DE3)T cells [Arczewska 2011]
Purification in Caenorhabditis elegans: HisTrap FF column chromatography and Superdex 75 gel filtration [Arczewska 2011]
Names used in Caenorhabditis elegans: Ap4A hydrolase [Abdelghany 2001]; diadenosine 5',5'''-P1,P4-tetraphosphate pyrophosphohydrolase [Abdelghany 2001]; diadenosine tetraphosphate pyrophosphohydrolase [Abdelghany 2003]; NDX-4 [Arczewska 2011]

Protein in Lupinus angustifolius: studied in [Maksel 2001, Guranowski 2003, Guranowski 2009]; O04841 [Branson 2009]
Natural substrates and products in Lupinus angustifolius: diadenosine 5',5'-P1,P4-tetraphosphate + H2O -> ATP + AMP [Guranowski 2009]
Substrates and products in Lupinus angustifolius: (2'-pdA)AppppA + H2O -> ? (cleavage to produce ATP and 2'-deoxyadenylated AMP rather than 2'-deoxyadenylated ATP + AMP occurs with a ratio of 60:40 with the wild-type enzyme and the mutant enzymes R54Q, E58D and E125Q. With the mutants R54Q, E58D and E125Q, releasing ATP is increased to 70% of total hydrolysis. Activity of mutants E55Q, E59D and E59Q is to low to be detected) [Maksel 2001]; Ap4A + H2O -> ? [Maksel 2001]; diadenosine 5',5''-P1,P4-tetraphosphate + H2O -> ATP + AMP [Maksel 2001, Guranowski 2003]; A-5'-p-alpha,beta,alpha',beta'-bis(oxymethylene)p-5'-A + H2O -> 2 alpha,beta-oxymethylene-ADP (diadenosine polyphosphate analog) [Guranowski 2009]; betabeta'-methyleneoxy-Ap4A + H2O -> AMP + beta,gamma-methyleneoxy-ATP (diadenosine polyphosphate analog) [Guranowski 2009]; P1,P4-bis(5'-adenosyl) tetraphosphate + H2O -> ATP + AMP [Branson 2009]
Metals and ions in Lupinus angustifolius: Mg2+ (5 mM MgCl2 included in assay medium) [Guranowski 2009]
Inhibitors (-) in Lupinus angustifolius: F- [Maksel 2001]; 1,2,3,4-tetra(adenosine-5'-O-phosphorothio)erythritol [Guranowski 2003]; 1,2,3-tri(adenosine-5'-O-phosphorothio)glycerol [Guranowski 2003]; 1,3-di(adenosine-5'-O-phospho)-2-phosphorothio-glycerol [Guranowski 2003]; 1,4-di(adenosine-5'-O-phospho)erythritol [Guranowski 2003]; 1,4-di(adenosine-5'-O-phosphorothio)erythritol [Guranowski 2003]; A-5'-p-alpha,beta,alpha',beta'-bis(oxymethylene)p-5'-A (competitive inhibitor) [Guranowski 2009]; A-5'-p-beta,beta'-methyleneoxy-p-5'-A (competitive inhibitor) [Guranowski 2009]; 1,4-dihydroxy-5,8-bis[(4-methylphenyl)amino]anthracene-9,10-dione (NSC86169) [Branson 2009]; 2-((8-hydroxy-4-(4-methyl-2-sulfoanilino)-9,10-dioxo-9,10-dihydro-1-anthracenyl)amino)-5-methylbenzenesulfonic acid (NSC51531, competitive inhibitor) [Branson 2009]; 2-[2-[(4-aminophenyl)amino]-6-phenylpyrimidin-4-yl]phenol (NSC232476) [Branson 2009]; 5-hydroxy-1,4-bis[(4-methylphenyl)amino]anthracene-9,10-dione (NSC300513) [Branson 2009]; 5-methyl-2-[[4-(methylamino)-9,10-dioxo-9,10-dihydroanthracen-1-yl]amino]benzenesulfonate (NSC401611) [Branson 2009]; NSC113427, NSC133815, and NSC305522, do not exhibit any enzyme inhibition at concentrations in excess of 0.1 mM [Branson 2009]; perylene-3,4,9,10-tetracarboxylic acid (NSC89768) [Branson 2009]
Ki in Lupinus angustifolius: 0.003 mM for F- (pH 8.0, 25°C, wild-type enzyme) [Maksel 2001]; 0.006 mM for F- (pH 8.0, 25°C, mutant enzyme E59D, fusion protein containing and N-terminal extension Gly-Pro-Leu-Gly-Ser-Pro-Asn-Cys) [Maksel 2001]; 0.007 mM for F- (pH 8.0, 25°C, mutant enzyme E122Q, fusion protein containing and N-terminal extension Gly-Pro-Leu-Gly-Ser-Pro-Asn-Cys) [Maksel 2001]; 0.02 mM for F- (pH 8.0, 25°C, mutant enzyme E58Q, fusion protein containing and N-terminal extension Gly-Pro-Leu-Gly-Ser-Pro-Asn-Cys) [Maksel 2001]; 0.05 mM for F- (pH 8.0, 25°C, mutant enzyme E58D fusion protein containing and N-terminal extension Gly-Pro-Leu-Gly-Ser-Pro-Asn-Cys) [Maksel 2001]; 0.25 mM for F- (pH 8.0, 25°C, mutant enzyme E125Q, fusion protein containing and N-terminal extension Gly-Pro-Leu-Gly-Ser) [Maksel 2001]; 1 mM for F- (pH 8.0, 25°C, mutant enzyme R54Q fusion protein containing and N-terminal extension Gly-Pro-Leu-Gly-Ser-Pro-Asn-Cys) [Maksel 2001]; 0.00015 mM for 1,4-di(adenosine-5'-O-phosphorothio)erythritol (pH 7.6, 30°C) [Guranowski 2003]; 0.0085 mM for 1,4-di(adenosine-5'-O-phospho)erythritol (pH 7.6, 30°C) [Guranowski 2003]; 0.013 mM for 1,2,3,4-tetra(adenosine-5'-O-phosphorothio)erythritol (pH 7.6, 30°C) [Guranowski 2003]; 0.017 mM for 1,2,3-tri(adenosine-5'-O-phosphorothio)glycerol (pH 7.6, 30°C) [Guranowski 2003]; 0.025 mM for 1,3-di(adenosine-5'-O-phospho)-2-phosphorothio-glycerol (pH 7.6, 30°C) [Guranowski 2003]; 0.0015 mM for A-5'-p-alpha,beta,alpha',beta'-bis(oxymethylene)p-5'-A [Guranowski 2009]; 0.0022 mM for A-5'-p-beta,beta'-methyleneoxy-p-5'-A [Guranowski 2009]; 0.00109 mM for 2-((8-hydroxy-4-(4-methyl-2-sulfoanilino)-9,10-dioxo-9,10-dihydro-1-anthracenyl)amino)-5-methylbenzenesulfonic acid (in 100 mM Tris-acetate, pH 7.7, 5 mM magnesium acetate, and 5% DMSO, at 25°C) [Branson 2009]; 0.00289 mM for 5-methyl-2-[[4-(methylamino)-9,10-dioxo-9,10-dihydroanthracen-1-yl]amino]benzenesulfonate (in 100 mM Tris-acetate, pH 7.7, 5 mM magnesium acetate, and 5% (v/v) DMSO, at 25°C) [Branson 2009]; 0.005 mM for 2-[2-[(4-aminophenyl)amino]-6-phenylpyrimidin-4-yl]phenol (Ki about 0.005 mM, in 100 mM Tris-acetate, pH 7.7, 5 mM magnesium acetate, and 5% (v/v) DMSO, at 25°C) [Branson 2009]
KM in Lupinus angustifolius: 0.12 mM for Ap4A (pH 8.0, 25°C, mutant enzyme E55Q fusion protein containing and N-terminal extension of Gly-Pro-Leu-Gly-Ser) [Maksel 2001]; 0.5 mM for Ap4A (pH 8.0, 25°C, mutant enzyme E122Q, fusion protein containing and N-terminal extension Gly-Pro-Leu-Gly-Ser-Pro-Asn-Cys) [Maksel 2001]; 0.5 mM for Ap4A (pH 8.0, 25°C, mutant enzyme R54Q fusion protein containing and N-terminal extension Gly-Pro-Leu-Gly-Ser-Pro-Asn-Cys) [Maksel 2001]; 0.96 mM for Ap4A (pH 8.0, 25°C, mutant enzyme E58D fusion protein containing and N-terminal extension Gly-Pro-Leu-Gly-Ser-Pro-Asn-Cys) [Maksel 2001]; 1.4 mM for Ap4A (pH 8.0, 25°C, mutant enzyme E125Q, fusion protein containing and N-terminal extension Gly-Pro-Leu-Gly-Ser) [Maksel 2001]; 2 mM for Ap4A (pH 8.0, 25°C, mutant enzyme E58Q, fusion protein containing and N-terminal extension Gly-Pro-Leu-Gly-Ser-Pro-Asn-Cys) [Maksel 2001]; 2.5 mM for Ap4A (pH 8.0, 25°C, wild-type enzyme) [Maksel 2001]; 5.9 mM for Ap4A (pH 8.0, 25°C, mutant enzyme E59Q, fusion protein containing and N-terminal extension Gly-Pro-Leu-Gly-Ser-Pro-Asn-Cys) [Maksel 2001]; 10 mM for Ap4A (pH 8.0, 25°C, mutant enzyme E59D, fusion protein containing and N-terminal extension Gly-Pro-Leu-Gly-Ser-Pro-Asn-Cys) [Maksel 2001]; 0.0025 mM for diadenosine 5',5'-P1,P4-tetraphosphate [Guranowski 2009]
kcat in Lupinus angustifolius: 0.00031 s-1 for Ap4A (pH 8.0, 25°C, mutant enzyme E59Q, fusion protein containing and N-terminal extension Gly-Pro-Leu-Gly-Ser-Pro-Asn-Cys) [Maksel 2001]; 0.005 s-1 for Ap4A (pH 8.0, 25°C, mutant enzyme E55Q fusion protein containing and N-terminal extension of Gly-Pro-Leu-Gly-Ser) [Maksel 2001]; 0.011 s-1 for Ap4A (pH 8.0, 25°C, mutant enzyme E59D, fusion protein containing and N-terminal extension Gly-Pro-Leu-Gly-Ser-Pro-Asn-Cys) [Maksel 2001]; 0.29 s-1 for Ap4A (pH 8.0, 25°C, mutant enzyme E125Q, fusion protein containing and N-terminal extension Gly-Pro-Leu-Gly-Ser) [Maksel 2001]; 3.7 s-1 for Ap4A (pH 8.0, 25°C, mutant enzyme E58D fusion protein containing and N-terminal extension Gly-Pro-Leu-Gly-Ser-Pro-Asn-Cys) [Maksel 2001]; 4.2 s-1 for Ap4A (pH 8.0, 25°C, mutant enzyme R54Q fusion protein containing and N-terminal extension Gly-Pro-Leu-Gly-Ser-Pro-Asn-Cys) [Maksel 2001]; 17.9 s-1 for Ap4A (pH 8.0, 25°C, mutant enzyme E58Q, fusion protein containing and N-terminal extension Gly-Pro-Leu-Gly-Ser-Pro-Asn-Cys) [Maksel 2001]; 20.4 s-1 for Ap4A (pH 8.0, 25°C, mutant enzyme E122Q, fusion protein containing and N-terminal extension Gly-Pro-Leu-Gly-Ser-Pro-Asn-Cys) [Maksel 2001]; 40.8 s-1 for Ap4A (pH 8.0, 25°C, wild-type enzyme) [Maksel 2001]
Variants in Lupinus angustifolius: E122Q (fusion protein containing and N-terminal extension Gly-Pro-Leu-Gly-Ser-Pro-Asn-Cys. KM-value is 20% of the wild-type value, turnover-number is 50% of the wild-type value. 2.3fold reduction in sensitivity to fluoride) [Maksel 2001]; E125Q (fusion protein containing and N-terminal extension Gly-Pro-Leu-Gly-Ser. KM-value is 0.7% of the wild-type value, turnover-number is 56% of the wild-type value. Cleavage of (2'-pdA)AppppA to produce ATP and 2'-deoxyadenylated AMP rather than 2'-deoxyadenylated ATP + AMP as with wild-type enzyme, the ratio of ATP released is increased compared to wild-type. 83fold reduction in sensitivity to fluoride) [Maksel 2001]; E55Q (fusion protein containing and N-terminal extension of Gly-Pro-Leu-Gly-Ser. KM-value is 4.8% of the wild-type value, turnover-number is 0.01% of the wild-type value. Activity with (2'-pdA)AppppA is to low to be detected. More than 330fold reduction in sensitivity to fluoride) [Maksel 2001]; E58D (fusion protein containing and N-terminal extension Gly-Pro-Leu-Gly-Ser-Pro-Asn-Cys. KM-value is 38.4% of the wild-type value, turnover-number is 9% of the wild-type value. Cleavage of (2'-pdA)AppppA to produce ATP and 2'-deoxyadenylated AMP rather than 2'-deoxyadenylated ATP + AMP as with wild-type enzyme, the ratio of ATP released is increased compared to wild-type. 16.7fold reduction in sensitivity to fluoride) [Maksel 2001]; E58Q (fusion protein containing and N-terminal extension Gly-Pro-Leu-Gly-Ser-Pro-Asn-Cys. KM-value is 80% of the wild-type value, turnover-number is 43.9% of the wild-type value. 6.7fold reduction in sensitivity to fluoride) [Maksel 2001]; E59D (fusion protein containing and N-terminal extension Gly-Pro-Leu-Gly-Ser-Pro-Asn-Cys. KM-value is 4fold higher than the wild-type value, turnover-number is 0.02% of the wild-type value. Activity with (2'-pdA)AppppA is to low to be detected. 2fold reduction in sensitivity to fluoride) [Maksel 2001]; E59Q (fusion protein containing and N-terminal extension Gly-Pro-Leu-Gly-Ser-Pro-Asn-Cys. KM-value is 2.4fold higher than the wild-type value, turnover-number is 0.00076% of the wild-type value. Activity with (2'-pdA)AppppA is to low to be detected) [Maksel 2001]; R54Q (fusion protein containing and N-terminal extension Gly-Pro-Leu-Gly-Ser-Pro-Asn-Cys. Cleavage of (2'-pdA)AppppA to produce ATP and 2'-deoxyadenylated AMP rather than 2'-deoxyadenylated ATP + AMP as with wild-type enzyme, the ratio of ATP released is increased compared to wild-type. 330fold reduction in sensitivity to fluoride) [Maksel 2001]
Molecular weight in Lupinus angustifolius: 19120 Da (wild-type enzyme, MALDI-MS) [Maksel 2001]
pH optimum in Lupinus angustifolius: 7.6 (assay at) [Guranowski 2009]
Temperature optimum in Lupinus angustifolius: 30 °C (assay at) [Guranowski 2009]
Purification in Lupinus angustifolius: symmetrical Ap4A hydrolase is partially purified from Escherichia coli [Guranowski 2009]
Names used in Lupinus angustifolius: (asymmetrical) diadenosine 5',5''-P1,P4-tetraphosphate hydrolase [Maksel 2001]; Ap4A hydrolase [Maksel 2001, Guranowski 2003, Branson 2009]; (asymmetrical) dinucleoside tetraphosphatase [Guranowski 2003]; asymmetrical Ap4A hydrolase [Guranowski 2009]; bis(5'-nucleosyl)-tetraphosphatase (asymmetrical) [Guranowski 2009]; diadenosine 5,5-P1,P4-tetraphosphate hydrolase [Branson 2009]

References:
[Pinto 1991] Pinto, R.M.; Costas, M.J.; Fernandez, A.; Canales, J.; Garcia-Agundez, J.A.; Camselle, J.C. Dinucleoside tetraphosphatase from human blood cells: Purification and characterization as a high specific activity enzyme recognized by an anti-rat tetraphosphatase antibody (1991), FEBS Lett., 287, 85-88.
[Lazewska 1993] Lazewska, D.; Starzynska, E.; Guranowski, A. Human placental (asymmetrical) diadenosine 5',5'''-P1,P4-tetraphosphate hydrolase: Purification to homogenity and some properties (1993), Protein Expr. Purif., 4, 45-51.
[Guranowski 2000] Guranowski, A.; Galbas, M.; Hartmann, R.; Justesen, J. Selective degradation of 2'-adenylated diadenosine tri- and tetraphosphates, Ap3A and Ap4A, by two specific human dinucleoside polyphosphate hydrolases (2000), Arch. Biochem. Biophys., 373, 218-224.
[Maksel 2001] Maksel, D.; Gooley, P.R.; Swarbrick, J.D.; Guranowski, A.; Gange, C.; Blackburn, G.M.; Gayler, K.R. Characterization of active-site residues in diadenosine tetraphosphate hydrolase from Lupinus angustifolius (2001), Biochem. J., 357, 399-405.
[Guranowski 2003] Guranowski, A.; Starzynska, E.; McLennan, A.G.; Baraniak, J.; Stec, W.J. Adenosine-5'-O-phosphorylated and adenosine-5'-O-phosphorothioylated polyols as strong inhibitors of (symmetrical) and (asymmetrical) dinucleoside tetraphosphatases (2003), Biochem. J., 373, 635-640.
[Abdelghany 2001] Abdelghany, H.M.; Gasmi, L.; Cartwright, J.L.; Bailey, S.; Rafferty, J.B.; McLennan, A.G. Cloning, characterisation and crystallization of a diadenosine 5',5'''-P1,P4-tetraphosphate pyrophosphohydrolase from Caenorhabditis elegans (2001), Biochim. Biophys. Acta, 1550, 27-36.
[Abdelghany 2003] Abdelghany, H.M.; Bailey, S.; Blackburn, G.M.; Rafferty, J.B.; McLennan, A.G. Analysis of the catalytic and binding residues of the diadenosine tetraphosphate pyrophosphohydrolase from Caenorhabditis elegans by site-directed mutagenesis (2003), J. Biol. Chem., 278, 4435-4439.
[Minelli 2002] Minelli, A.; Allegrucci, C.; Liguori, L.; Ronquist, G. Ecto-diadenosine polyphosphate hydrolase activity on human prostasomes (2002), Prostate, 51, 1-9.
[Swarbrick 2005] Swarbrick, J.D.; Buyya, S.; Gunawardana, D.; Gayler, K.R.; McLennan, A.G.; Gooley, P.R. Structure and substrate-binding mechanism of human Ap4A hydrolase (2005), J. Biol. Chem., 280, 8471-8481.
[Guranowski 2009] Guranowski, A.; Starzynska, E.; Pietrowska-Borek, M.; Rejman, D.; Blackburn, G.M. Novel diadenosine polyphosphate analogs with oxymethylene bridges replacing oxygen in the polyphosphate chain: potential substrates and/or inhibitors of Ap4A hydrolases (2009), FEBS J., 276, 1546-1553.
[Branson 2009] Branson, K.M.; Mertens, H.D.; Swarbrick, J.D.; Fletcher, J.I.; Kedzierski, L.; Gayler, K.R.; Gooley, P.R.; Smith, B.J. Discovery of inhibitors of lupin diadenosine 5,5-P1,P4-tetraphosphate hydrolase by virtual screening (2009), Biochemistry, 48, 7614-7620.
[Vasilenko 2010] Vasilenko, N.; Moshynskyy, I.; Zakhartchouk, A. SARS coronavirus protein 7a interacts with human Ap4A-hydrolase (2010), Virol. J., 7, 31.
[Arczewska 2011] Arczewska, K.D.; Baumeier, C.; Kassahun, H.; Sengupta, T.; Bjoras, M.; Kusmierek, J.T.; Nilsen, H. Caenorhabditis elegans NDX-4 is a MutT-type enzyme that contributes to genomic stability (2011), DNA Repair, 10, 176-187.
[Wu 2014] Wu, M.; Chong, L.S.; Capolicchio, S.; Jessen, H.J.; Resnick, A.C.; Fiedler, D. Elucidating diphosphoinositol polyphosphate function with nonhydrolyzable analogues (2014), Angew. Chem. Int. Ed. Engl., 53, 7192-7197.
[Ge 2013] Ge, H.; Chen, X.; Yang, W.; Niu, L.; Teng, M. Crystal structure of wild-type and mutant human Ap4A hydrolase (2013), Biochem. Biophys. Res. Commun., 432, 16-21.
[Albright 2012] Albright, R.A.; Chang, W.C.; Robert, D.; Ornstein, D.L.; Cao, W.; Liu, L.; Redick, M.E.; Young, J.I.; De La Cruz, E.M.; Braddock, D.T. NPP4 is a procoagulant enzyme on the surface of vascular endothelium (2012), Blood, 120, 4432-4440.